MNXR146443: D sorbitol dehydrogenase

Reaction: FADH2 (MNXM1105762) + L Sorbose (MNXM729619) = FAD (MNXM1364149) + D-sorbitol (MNXM736685)
Not balanced or not checked.
Compounds:
- FADH2 (MNXM1105762; chebi:58307), C27H33N9O15P2, charge -2, SMILES CC1=CC2=C(C=C1C)N(C[C@H](O)[C@H](O)[C@H](O)COP(=O)([O-])OP(=O)([O-])OC[C@H]1O[C@@H](N3C=NC4=C3N=CN=C4N)[C@H](O)[C@@H]1O)C1=C(N2)C(=O)NC(=O)N1
- L Sorbose (MNXM729619; biggM:srb__L)
- FAD (MNXM1364149; chebi:57692), C27H33N9O15P2, charge 0, SMILES CC1=CC2=C(C=C1C)N(C[C@H](O)[C@H](O)[C@H](O)COP(=O)(O)OP(=O)(O)OC[C@H]1O[C@@H](N3C=NC4=C3N=CN=C4N)[C@H](O)[C@@H]1O)C1=NC(=O)NC(=O)C1=N2
- D-sorbitol (MNXM736685; chebi:17924), C6H14O6, charge 0, SMILES OC[C@@H](O)[C@@H](O)[C@H](O)[C@@H](O)CO
EC numbers: 1.1.99.21 (D-sorbitol dehydrogenase (acceptor))

The same reaction in each source database:
- BiGG SORD_D (D sorbitol dehydrogenase): Flavin adenine dinucleotide reduced + L Sorbose C6H12O6 = Flavin adenine dinucleotide oxidized + D-Sorbitol
